# Acitazanolast hydrate (JAN)
KEGG drug D03233
Also called: Zepelin (TN)

Properties
  Formula: C9H7N5O3. H2O
  Exact mass: 251.0655
  Mol weight: 251.20

Efficacy
  Antiallergic, Mediator release inhibitor

Class
  Anti-allergic agent
  DG01805  Mediator release inhibitor

Classification
  Therapeutic category of drugs in Japan > 1  Agents affecting nervous system and sensory organs > 13  Agents affecting sensory organs > 131  Ophthalmic agents > 1319  Others
  Classification of Japanese OTC drugs > Agents for ophthalmologic use > 64 Allergy eye drops
  Risk category of Japanese OTC drugs > Second-class OTC drugs > Inorganic and organic chemicals > Acitazanolast
  Drug groups > Anti-allergic agent > DG01805  Mediator release inhibitor
  New drug approvals in Japan [br08318.html] > Drugs with new active ingredients
  New drug approvals in the USA, Europe and Japan [br08328.html] > Approval dates by FDA, EMA and PMDA
  Rx-to-OTC switch list in Japan [br08314.html]

Comment
  Therapeutic category: 1319
  Product: D03233<JP>

Cross-references
  PubChem: 17397386
  LigandBox: D03233
